Target family: GDNF Family Receptor (GFR)
Class: catalytic receptor

Members:
GDNF family receptor α1: GFRA1 (GDNF family receptor alpha 1)
GDNF family receptor α2: GFRA2 (GDNF family receptor alpha 2)
GDNF family receptor α3: GFRA3 (GDNF family receptor alpha 3)
GDNF family receptor α4: GFRA4 (GDNF family receptor alpha 4)
GDNF family receptor alpha like: GFRAL (GDNF family receptor alpha like)